Organism: Homo sapiens

## Subunits
E3 ubiquitin-protein ligase Mdm2 (MDM2, UniProt Q00987), EC 2.3.2.27. E3 ubiquitin-protein ligase that mediates ubiquitination of p53/TP53, leading to its degradation by the proteasome. Inhibits p53/TP53- and p73/TP73-mediated cell cycle arrest and apoptosis by binding its transcriptional activation domain. Also acts as a ubiquitin ligase E3 toward itself and ARRB1. Permits the nuclear export of p53/TP53. Promotes proteasome-dependent ubiquitin-independent degradation of retinoblastoma RB1 protein. Inhibits DAXX-mediated apoptosis by inducing its ubiquitination and degradation. Component of the TRIM28/KAP1-MDM2-p53/TP53 complex involved in stabilizing p53/TP53. Also component of the TRIM28/KAP1-ERBB4-MDM2 complex which links growth factor and DNA damage response pathways. Mediates ubiquitination and subsequent proteasome degradation of DYRK2 in nucleus. Ubiquitinates IGF1R and SNAI1 and promotes them to proteasomal degradation (PubMed:12821780, PubMed:15053880, PubMed:15195100, PubMed:15632057, PubMed:16337594, PubMed:17290220, PubMed:19098711, PubMed:19219073, PubMed:19837670, PubMed:19965871, PubMed:20173098, PubMed:20385133, PubMed:20858735, PubMed:22128911). Ubiquitinates DCX, leading to DCX degradation and reduction of the dendritic spine density of olfactory bulb granule cells (By similarity). Ubiquitinates DLG4, leading to proteasomal degradation of DLG4 which is required for AMPA receptor endocytosis (By similarity).
Protein numb homolog (NUMB, UniProt P49757). Plays a role in the process of neurogenesis. Required throughout embryonic neurogenesis to maintain neural progenitor cells, also called radial glial cells (RGCs), by allowing their daughter cells to choose progenitor over neuronal cell fate. Not required for the proliferation of neural progenitor cells before the onset of neurogenesis. Also involved postnatally in the subventricular zone (SVZ) neurogenesis by regulating SVZ neuroblasts survival and ependymal wall integrity. May also mediate local repair of brain ventricular wall damage.
Cellular tumor antigen p53 (TP53, UniProt P04637). Acts as a tumor suppressor in many tumor types; induces growth arrest or apoptosis depending on the physiological circumstances and cell type. Involved in cell cycle regulation as a trans-activator that acts to negatively regulate cell division by controlling a set of genes required for this process. One of the activated genes is an inhibitor of cyclin-dependent kinases. Apoptosis induction seems to be mediated either by stimulation of BAX and FAS antigen expression, or by repression of Bcl-2 expression. In cooperation with mitochondrial PPIF is involved in activating oxidative stress-induced necrosis; the function is largely independent of transcription. Induces the transcription of long intergenic non-coding RNA p21 (lincRNA-p21) and lincRNA-Mkln1. LincRNA-p21 participates in TP53-dependent transcriptional repression leading to apoptosis and seem to have to effect on cell-cycle regulation. Implicated in Notch signaling cross-over. Prevents CDK7 kinase activity when associated to CAK complex in response to DNA damage, thus stopping cell cycle progression. Isoform 2 enhances the transactivation activity of isoform 1 from some but not all TP53-inducible promoters. Isoform 4 suppresses transactivation activity and impairs growth suppression mediated by isoform 1. Isoform 7 inhibits isoform 1-mediated apoptosis. Regulates the circadian clock by repressing CLOCK-ARNTL/BMAL1-mediated transcriptional activation of PER2 (PubMed:24051492).

Enzyme or complex: NUMB-TP53-MDM2 complex